ZINC58368839
Homo sapiens, Comparative Toxicogenomics Database, MeSH C000618334

Interactions in context:
- ZINC58368839 inhibits the reaction [Adenosine Triphosphate binds to and results in increased activity of P2RX7 protein] (PMID 31263019)

Effects on cell and tissue processes:
- ZINC58368839 inhibits the reaction [[3'-O-(4-benzoyl)benzoyladenosine 5'-triphosphate results in increased activity of P2RX7 protein] which results in increased ATP-gated ion channel activity], in HEK293 Cells (PMID 27481062)
- ZINC58368839 inhibits the reaction [[3'-O-(4-benzoyl)benzoyladenosine 5'-triphosphate results in increased activity of P2RX7 protein] which affects calcium ion homeostasis], in HEK293 Cells (PMID 27481062)
- ZINC58368839 inhibits the reaction [[P2RX7 protein results in increased susceptibility to Adenosine Triphosphate] which results in increased cell death], in HEK293 Cells (PMID 27481062)
- ZINC58368839 inhibits the reaction [[3'-O-(4-benzoyl)benzoyladenosine 5'-triphosphate results in increased pore-forming activity] which results in increased uptake of YO-PRO 1], in HEK293 Cells (PMID 27481062)
